# hsa-miR-615-3p

Organism: Homo sapiens
Source: miRTarBase
Content: experimentally tested microRNA to target interactions; genes are those of the organism named

Repressed targets with strong evidence (2):
- LCOR (ligand dependent nuclear receptor corepressor): Luciferase reporter assay (site UUUCAUGUGCAGUAUGGCUCGGAAUAUG); PMID 21565892
- MEF2A (myocyte enhancer factor 2A): Luciferase reporter assay, Western blotting, qRT-PCR, Flow cytometry (site AAUACUACUACUCAAGGCUCGGA); PMID 35552173

Weak evidence from CLASH, PMID 23622248 (872):
WDR6, MAD2L1BP, ELF4, ATP13A2, RANBP10, ZNF687, FAM120A, TMCO4, UBC, PRR14L, PRNP, GNPTAB, PGAM1, ZNF33A, FN1, ITPRIPL2, ASB8, THOP1, ABLIM1, EWSR1, TUBB2B, GOLGA2, ZDHHC7, TNRC18, ALDH1A2,
RNF19A, LSM12, SUPT20H, KIF2A, MAGED1, ZER1, SEPTIN2, THOC5, NRIP1, EZH1, ZNF263, MYO1D, DXO, CTNNA1, ST3GAL2, TAF15, SEPHS1, TCOF1, GDF11, KLHL22, PRR12, SLC30A1, BTN3A2, MORF4L1, HSPA4,
LDLRAP1, TUBA1A, MAP3K2, RALGDS, ATP5F1E, FRAT2, HEATR1, SHKBP1, VIM, POLR2B, POMK, SRCAP, DLG3, HLA-B, TRAPPC10, FSTL1, CWC22, SYPL2, MSN, CHAMP1, LAMP1, CHD7, NBR1, GTF3C1, RPL13,
FURIN, H2AC18, LMTK2, DIAPH1, PPIL1, TMEM115, EIF3B, MATR3, ZFYVE9, H4C15, SDHC, ABCC1, UBE2G2, COA7, TUBB, RPL31, DNAJA2, VPS4A, NOC2L, HYOU1, THUMPD3, UBA1, HCFC1, IGF2BP1, DGKE,
H2BC8, GART, GADD45A, ASB6, NDUFA10, EDC3, EPHA7, XYLT2, MSTO1, SNRPD1, PTPN21, DVL3, SMDT1, MTA2, RPL9, CACFD1, DDX42, MAZ, ASNS, FREM2, COG4, CEP152, SALL2, IFRD2, TBCB,
CCT7, ZFYVE27, LRRC37A2, UBA6, UNKL, PODXL2, PIP5K1A, MXI1, H1-0, MANBAL, SMG1, H4C16, UGGT1, UBE2C, SUV39H1, HOOK3, WDR33, EEF2, ARRB2, MDC1, DCAF12, RAD51D, PTGFRN, UVRAG, EPDR1,
GIGYF1, APBA3, BAG5, PRICKLE4, TLE1, BAG6, POLR1A, PQBP1, ABCD1, PPP6R3, SMC3, NSD2, TLE3, PHGDH, NKAPD1, VIRMA, RAN, SLC4A2, MTSS2, NEK9, YIPF3, RBM8A, CLTC, PDCD11, RBAK,
RRP1B, KIFC2, MOV10, MBOAT7, RCC2, CDC42EP1, TYMS, HLA-A, HDAC1, PAF1, SF3B1, PRDX4, CHD8, RNPS1, ELOVL6, ITGA8, LRRC41, PFKP, LDHB, PCNA, DDX55, TAGLN2, WWP2, EIF2B3, NCAPD2,
TMEM33, SCARB1, MORC2, HNRNPM, NCLN, TM9SF1, PCNT, PPIF, KHSRP, RPL37A, CCHCR1, SIL1, RGMA, SUPT6H, MCM2, RPS2, NTRK3, BLTP1, H3C15, CARD19, LRRC42, HNRNPAB, MT-CO1, RARA, WDR62,
PIN4, DPM3, VARS1, USP28, HIPK1, PCBP2, SAR1A, KDM4B, ILF3, UBA52, SLC7A2, CHD4, PABPC4, TBC1D31, GADD45GIP1, ASB3, ALKBH5, SOX8, NOMO3, HK1, C12orf57, AQP3, PRPSAP1, KLHL11, IREB2,
SFPQ, RAVER2, PPP4C, CD2BP2, SDE2, SLC38A7, ATXN7L3, RPL7A, MTHFD1L, DLST, CIC, AGO1, OGFR, CTDSP2, EEF1A1, CBX6, DEDD, HECTD3, RPS17, ACTN1, CDC7, PRR3, CNOT1, UQCRFS1, H2BC5,
COCH, TMEM132A, PSMB7, ESRRA, CTPS1, STK35, PITPNA, NDUFAB1, GATAD2A, DBN1, TPI1, YDJC, BCOR, PRKAB2, ALDH2, BTG3, RAPGEF1, APEH, ILF2, GTF3C4, FAM13A, PLXNA1, MIER3, WDR4, EIF3M,
SIPA1L3, TOMM7, LARP1, BLTP2, HEXA, TRAFD1, MCM10, MCL1, CCND2, INTS1, PSAP, UBN1, DDX23, TENT2, CHD5, CERK, GRPEL2, KMT2D, MYH14, CD99, TMSB10, TSLIG3A, ISLR2, IDH3B, RAB11FIP1,
VDAC1, TCF3, PPP2R5D, HEATR6, CEP250, YBX1, CIZ1, HNRNPU, DNAAF5, TPRN, USP19, MARCKSL1, SARAF, KPNA6, PSMD8, USP7, HNRNPK, MRPL23, GNL3, CPT1C, ZNF146, ALDH1B1, CCDC142, EIF3C, TIAM1,
CDC6, UBB, POLR3H, NBPF15, ABCF1, TEDC2, H2AZ2, SPAG7, H4C2, MAP7D1, SSH1, AP2B1, TCERG1, TOMM40, SVIL, MLH3, EP400, EHMT2, EZR, CDH2, CDK6, APBA2, FBXL19, SGMS2, GLUL,
CYC1, RPS3, ABT1, EBP, TJP1, ZNF784, CAMLG, MTG1, HERPUD1, SPEN, NRBP1, RTL8A, PDS5A, CDK20, IRF2BP2, PDRG1, UQCR11, JUP, FOXO3, RPL15, FKBP4, ALYREF, FUS, ARHGAP22, PRDX2,
RTCA, CELSR1, ZNF235, ADCK2, TMPO, LIG1, HRAS, SEC24C, SUPT16H, U2AF2, IRF2BPL, RAD23A, WTIP, KLHL8, PLEC, OGG1, EDF1, GGA3, TRIP12, RRP1, ANKRD36B, UBXN1, RBM15B, KDELR1, FBXO28,
LENG8, ACOX1, MED8, SF3A3, PHTF1, CCDC180, CHMP2A, CDKN2A, CDCA4, DRG1, ZBTB4, DAZAP1, WSB2, FLCN, RPA1, DDX11, MRPL46, MBD1, REEP4, EBNA1BP2, NUP62, RPL23, DPH7, SART1, RPL21,
YIPF6, ARPC5L, PVR, EXOC8, PSMD13, GPSM1, NUCLEOLIN, IARS1, HELLS, FBN2, RNF149, HMGXB3, RECQL4, IMMT, ZC3H3, HNRNPA1, LONRF2, PCNX3, VPS72, UBE2F, MT-ATP6, CNP, RPS15, TCP1, MYO19,
MYO9A, FAM107B, ESPL1, PDGFC, RNF185, LSM14A, PDCD7, COMMD2, ST14, STK40, TONSL, NACA, DDIT4, AARS1, NOLC1, ATP5IF1, SYVN1, CLPP, CUEDC2, SCARA3, PANK2, ZCCHC12, WDR1, TECR, MED13L,
SEC16A, PKN3, REXO4, PNMA2, KMT2C, BCLAF1, AFF1, ZFYVE16, OGFOD1, ALDOC, SEMA7A, PSMF1, HOXC13, RAB23, RPA3, NRDC, MDH2, IL6ST, SERBP1, SF3B2, HMGCR, MAP1A, EIF4A1, CLSPN, DHODH,
DNM1L, YWHAZ, NAF1, NR2C2, PDXDC1, TRAP1, SMOX, PLXNB2, SPCS3, LUZP1, NMNAT2, SEC61A1, NXF1, TROAP, SLK, PTMA, SPTBN1, EIF4G1, FAM53B, RFX3, PAFAH1B2, KAT2A, LINC02693, NR1I2, ZNF609,
FOXN4, COL4A2, IRS4, TACO1, CCND3, SYK, BEX4, SDK1, TMUB1, MARS1, MACROH2A1, SEPHS2, PDCD5, PUM2, SOCS4, HSPA9, VPS18, PPP1R10, RPL5, TBP, GRK3, WNK1, SAE1, COA8, DPP3,
TAF6, DNAJC10, RHBDF2, MAPKAPK2, HNRNPL, TPM3, DIDO1, THG1L, ITGA7, ACTN4, RAPGEF2, ZNF837, LRP12, CBFB, PRDM16, NACC1, AKTIP, C9orf78, CUL4A, HNRNPC, EIF3D, HADHA, MRPS12, ANKRD11, PTBP1,
EFCAB14, FYCO1, PARP1, AKAP11, HNRNPA0, BTN3A3, HDAC7, EXOC7, RPS12, GALK1, PTPRU, TATDN2, CCT8, POLG, PFDN2, PTP4A2, DNM2, PRKCD, NMT1, SHPK, MRPL38, MRPS18B, EHMT1, PABPN1, NPRL3,
DDX19A, RPL29, ZC3HAV1, SSR2, FASN, FOXO4, NDUFS1, ATRX, NCOR1, USP36, ADAMTS1, TM9SF2, MAU2, P4HB, ANP32A, NUPR1, PPP1R15B, TNPO2, PKD1, WBP1L, NKX2-5, DNAJC9, SSR3, SALL3, MSH6,
MCM3AP, MRPL21, TRIR, PEF1, ATP5F1B, KRABD3, RPSA, BACH2, LRRC8D, STOML2, NIP7, MEGF8, EPN2, PELP1, ATP2B1, ARHGAP19, HSPA8, ENTPD6, SNRNP70, ARF1, RPN2, SLC16A1, RPL7, BCAT2, EP300,
GLA, RTEL1, ACADVL, WDR5, GOSR1, PRRC2A, STAT1, CCAR2, PCCB, MPP2, YTHDF2, DLAT, TMEM126B, FBXL14, CAMSAP3, PGAM4, SMARCC2, ATP7B, IPO13, CPSF4, SERINC3, RALGAPB, PIM3, AP3D1, CORO1A,
DAP3, TUT1, RPL3, ERLIN1, CCNF, CNOT10, PWWP2A, FKBP15, CBS, ASPNAT, TIMM50, IMPDH1, ZZEF1, FUBP1, COL6A1, HOXC4, GNAS, CTC1, GANAB, RHBDL3, YY1, HNRNPF, TPT1, BRD2, PRRC2B,
DCTPP1, PA2G4, SIRPA, CLCC1, SOCS7, SF3A1, NUP50, LAMTOR2, IMPDH2, NR1H2, PPP1R14B, ATN1, RADIL, VANGL1, MRPS15, TPR, PTPRK, ACAD9, PGM2L1, HSP90AB1, CDC34, CHRNA5, CSNK2A1, HNRNPA2B1, NUDT9,
JARID2, TMED2, PROSER1, PFDN6, PHETA1, MID1IP1, BIRC6, SLCO4C1, NPTX1, NUDT16, CAPN15, PLEKHB2, HDLBP, DENR, SMARCA2, HGSNAT, GDE1, TRPC1, SYPL1, ANO6, RPL36, HSPA1B, FNBP1, EMD, CLN6,
FLNA, LRPAP1, BCKDK, WIPI2, BICD2, PLBD2, PSMD2, SMARCA4, TIMELESS, CTNND1, MAGEF1, HIPK2, KIAA1191, RAB5B, CKAP4, DST, MACF1, HDGF, CHERP, DYNC1H1, SLC25A1, CTSZ, ZNF711, PPP5C, CHST15,
MOGS, RASAL3, LRBA, E2F4, H2AC21, PHKG2, SF3B3, TUFM, LMNA, CCDC137, H2BC18, HACD3, RBM10, HNRNPR, NONO, SEMA3E, HS6ST1, TUSC2, TPST2, DESI1, RPL36AL, GAPDH, MKI67, NECTIN1, EXOC2,
CCDC127, SHMT2, THRAP3, NSD1, H2BC21, CANX, ELAC2, SMC1A, H2BC11, BSDC1, OSBPL11, RNF25, KPNB1, DPH2, KIRREL1, SRRM2, MRPL54, HMGN4, AP3M1, DNM1, NUBP1, PRELID3A, NOP2, PRPF8, PLOD2,
ALDOA, BUB3, RALBP1, AKAP8L, PPP1CB, POLR2A, MMUT, UHRF1, MRFAP1, KHDRBS1, PEX14, FOXK1, CTCF, XRCC6, GINS2, MAPKAPK5, RPL7L1, TUBA1B, RPP30, SLC1A4, MAGOH, ENO1

Weak evidence from HITS-CLIP, PMID 19536157 (1):
UNC13A

Weak evidence from HITS-CLIP, PMID 23824327 (3):
ZNF566, CYP20A1, SECTM1

Weak evidence from PAR-CLIP, PMID 20371350 (2):
- FAM135B (family with sequence similarity 135 member B)
- HELZ2 (helicase with zinc finger 2)

Weak evidence from PAR-CLIP, PMID 22012620 (2):
CD300E, PLEKHG5

Weak evidence from PAR-CLIP, PMID 23446348 (1):
SLC67A2

Weak evidence from PAR-CLIP, PMID 26701625 (1):
GTF2F1

Weak evidence from Sequencing, PMID 20371350 (10):
KIF14, PBX3, DIXDC1, POPDC1, UBR3, ACTMAP, TRIP10, ENAH, KLHL42, CDC37
